Text mining of the figure suggests these Homo sapiens genes: TLR4, ARID2, LATS1, LATS2, MST1, NF2

Caption: Emerging signaling pathways in HCC: chromatin remodeling: restricting transcriptional and DNA condensation occurs as a result of histone deacetylation catalyzed by HDACs in nucleosome. In contrast, transcriptional activation also occurs using chromatin remodeling complexes by allowing access to transcription machinery via nucleosome restructuring. Notch signaling: NOTCH receptor is cleaved photolytically when protein ligand binds to its extracellular domain. This binding releases its intracellular domain (NOTCH-ICD) that enters into nucleus to modify target gene expression (such as SOX9, HEY, and HES). Hedgehog (Hh) signaling: nuclear translocation of the transcription factor (TF) GLI occurs as a result of PTCH inhibitory effect on SMO and this event takes place in the presence of Hh signaling. Hippo signaling: kinase complexes Lats1/2-Mob1 and MST1/2-SVA1 are activated with phosphorylation of the transcription factor YAP resulting in prevention of its nuclear translocation. This event involves the use of upstream regulators of hippo pathway (i.e., FDM6, NF2, and FAT). Microbiota and lymphotoxins: NF-kβ signaling activates and produces proinflammatory molecules such as TNF-α and cytokines due to recognition of microbial ligands (LPS/PAMPs) by TLKRs (e.g., TLK4) on the hepatic stellate cells [].
Paper: New Insights into the Epigenetics of Hepatocellular Carcinoma. Braira Wahid, et al. Biomed Res Int. 2017;2017:1609575. PMC5376429, F2
Pathway figure: Emerging signaling pathways in HCC: chromatin remodeling: restricting transcriptional and DNA condensation occurs as a result of histone deacetylation catalyzed by HDACs in nucleosome
